formaldehyde assimilation III (dihydroxyacetone cycle)

Organisms with evidence: Candida boidinii, Candida methanolovescens, Candida methylica, Komagataella pastoris, Ogataea angusta, Ogataea methanolica
Source: MetaCyc

Identifier: P185-PWY
Synonyms: dihydroxyacetone cycle; xylulose-monophosphate cycle
Pathway class: Formaldehyde Assimilation
Linked pathways: formaldehyde -> methanol oxidation to formaldehyde IV; 3-phospho-D-glycerate -> Biosynthesis
Expected taxonomic range: Fungi
Key reactions: dihydroxyacetone synthase
References: PMID 12595136, 2987872, 17023065

Summary:
General Background

Methylotrophs are organisms that are capable of growing on C1 compounds, like methanol. These organisms can derive all their energy and carbon needs from reduced molecules that have no C-C bond. Methylotrophy is found only in a few prokaryotic and eukaryotic microorganisms. While prokaryotic methylotrophs are capable of growing on a variety of C1 compounds (see methane oxidation to methanol I and methanol and methylamine oxidation to formaldehyde), eukaryotic methylotrophs can grow only on methanol.

Methylotrophic eukaryotes include only a few species of yeast that belong to the Pichia and Candida genera. They include Candida boidinii, Candida methanolovescens, Candida methylica, Ogataea angusta (previously known as Hansenula polymorpha), Ogataea methanolica and Komagataella pastoris [PMID 12595136].

In these organisms methanol is oxidized to formaldehyde by the enzyme alcohol oxidase (AOD) in a reaction that produces formaldehyde and hydrogen peroxide (see methanol oxidation to formaldehyde IV). To avoid damage to the cell by these very active compounds, this reaction occurs in peroxisomes, where catalase decomposes the hydrogen peroxide into water and oxygen [PMID 17023065].

The formaldehyde that is formed is a branchpoint, as it can be channeled into either an assimilatory pathway that provides the cells with carbon for biosynthesis (this pathway), or a dissimilatory pathway, which provides the cells with energy (see formaldehyde oxidation II (glutathione-dependent)) [PMID 17023065].

About This Pathway

Methylotrophs usually assimilate carbon by converting three C1 molecules into a single C3 compound via a cyclic pathway, similar to the Calvin-Benson-Bassham cycle used in photosynthesis. In prokaryotes, two such pathways are known, including the ribulose monophosphate cycle ( formaldehyde assimilation II (RuMP Cycle)) and the serine pathway ( formaldehyde assimilation I (serine pathway)). In methylotrophic yeast only one such pathway exists, the formaldehyde assimilation III (dihydroxyacetone cycle) [vanDijken78].

Three molecules of formaldehyde, generated in the peroxisome by alcohol oxidase, are processed by this pathway into a single molecule of D-glyceraldehyde 3-phosphate, which is shuttled into the core biosynthetic pathways.

The key step of this pathway is the transfer of a glycoaldehyde group from D-xylulose 5-phosphate to formaldehyde, forming dihydroxyacetone and D-glyceraldehyde 3-phosphate. This reaction is catalyzed by dihydroxyacetone synthase (DHAS), another peroxisomal enzyme [PMID 2987872]. DHAS). The products of this reaction leave the peroxisome and are rearranged in the cytoplasmic in a pathway that involves many of the enzymes of the pentose phosphate pathway, in a way that regenerates D-xylulose 5-phosphate and, for every three cycles, generates one net molecule of D-glyceraldehyde 3-phosphate that is directed towards biosynthesis [vanDijken78, Anthony82].

Since the diagram does not represent this pathway with clarity, more information is provided here:

For every molecule of D-glyceraldehyde 3-phosphate that is incorporated into biomass, three molecules of formaldehyde are fixed, generating three molecules of dihydroxyacetone, and consuming three molecules of D-xylulose 5-phosphate (X5P). Two of the dihydroxyacetone molecules are condensed with two molecules of D-glyceraldehyde 3-phosphate to produce two molecules of fructose 1,6-bisphosphate, while the third one is converted to D-glyceraldehyde 3-phosphate, 1,3-bisphospho-D-glycerate and finally 3-phospho-D-glycerate, and routed to biosynthesis.

Each of the three molecules of X5P that are utilized is regenerated in a different route. First, the two molecules of fructose 1,6-bisphosphate mention above are dephosphorylated into two molecules of β-D-fructofuranose 6-phosphate by the enzyme EC 3.1.3.11. One molecule of X5P is regenerated directly from β-D-fructofuranose 6-phosphate by EC 2.2.1.3, in a reaction that also generates a molecule of D-erythrose 4-phosphate. The second X5P molecule is generated from the other β-D-fructofuranose 6-phosphate molecule in a different route, consuming the D-erythrose 4-phosphate and generating D-sedoheptulose 7-phosphate (catalyzed by EC 2.2.1.2), which is then converted to X5P by EC 2.2.1.1, in a reaction that also generates D-ribose 5-phosphate. Finally, the D-ribose 5-phosphate molecule is converted to D-ribulose 5-phosphate by EC 5.3.1.6, which is then converted to the third X5P molecule by EC 5.1.3.1 [Anthony82].

Reaction steps:
1. dihydroxyacetone + ATP => H+ + glycerone phosphate + ADP (EC 2.7.1.29; GLYCERONE-KINASE-RXN)
   enzyme: dihydroxyacetone kinase, gene not recorded (protein dihydroxyacetone kinase subunit)
   enzyme: dihydroxyacetone kinase [Ogataea angusta], encoded by DAK (O60017)
   enzyme: dihydroxyacetone kinase [Saccharomyces cerevisiae], encoded by DAK2 (YFL053W), DAK1 (YML070W)
   enzyme: dihydroxyacetone kinase [Rattus norvegicus], encoded by Dak (Q4KLZ6)
   enzyme: dihydroxyacetone kinase [Citrobacter freundii], encoded by dhaK (P45510); activated by Ca2+ (allosteric), Mg2+ (allosteric)
   enzyme: dihdyroxyacetone kinase [Schizosaccharomyces pombe], encoded by dak2 (SPAC977.16c)
   follows step 9
2. glycerone phosphate + D-glyceraldehyde 3-phosphate <=> β-D-fructose 1,6-bisphosphate (EC 4.1.2.13; F16ALDOLASE-RXN)
   enzyme: fructose-1,6-bisphosphate aldolase, gene not recorded (protein cytosolic fructose-bisphosphate aldolase)
   enzyme: D-fructose-1,6-bisphosphate D-glyceraldehyde-3-phosphate-lyase (glycerone-phosphate-forming) [Methanocaldococcus jannaschii], encoded by MJ1585
   enzyme: fructose-1,6-bisphosphate aldolase, gene not recorded (protein fructose-1,6-bisphosphate aldolase subunit); inhibited by D-ribose 5-phosphate (competitive), AMP (competitive), ADP (competitive), ATP
   enzyme: fructose bisphosphate aldolase, gene not recorded (protein fructose bisphosphate aldolase subunit); inhibited by EDTA
   enzyme: fructose-bisphosphate aldolase [Homo sapiens], encoded by ALDOC (P09972), ALDOA (P04075)
   enzyme: fructose-1,6-bisphosphate aldolase [Spinacia oleracea], encoded by FBA2 (P16096); located in chloroplast
   enzyme: fructose-1,6-bisphosphate aldolase, gene not recorded; activated by D-ribose 5-phosphate; inhibited by L-dehydro-ascorbate, phosphoenolpyruvate, D-gluconate 6-phosphate
   enzyme: fructose-bisphosphate aldolase, gene not recorded
   enzyme: fructose bisphosphate aldolase [Escherichia coli], encoded by fbaA (b2925); cofactors: Zn2+; activated by ammonium, K+; inhibited by Ni2+, EDTA; located in cell wall (sensu Gram-negative Bacteria), inner membrane (sensu Gram-negative Bacteria), cytosol
   enzyme: fructose-1,6-bisphosphate aldolase [Methanocaldococcus jannaschii], encoded by aroA' (MJ0400)
   enzyme: fructose-bisphosphate aldolase, gene not recorded; cofactors: Zn2+
   enzyme: fructose-1,6-bisphosphate aldolase [Spinacia oleracea], encoded by FBA1 (P29356); located in cytosol
   enzyme: fructose-bisphosphate aldolase [Escherichia coli], encoded by fbaB (b2097); activated by citrate; inhibited by borohydride (irreversible); located in cytosol
   enzyme: fructose-1,6-bisphosphate aldolase [Pyrococcus furiosus], encoded by fba (PF1956); activated by citrate
   enzyme: D-fructose 1,6-bisphosphate aldolase, gene not recorded (protein fructose-1,6-biphosphate aldolase); inhibited by glycerone phosphate (competitive)
   enzyme: fructose-bisphosphate aldolase [Mycoplasma pneumoniae], encoded by fba (MPN_025)
   enzyme: fructose-bisphosphate aldolase [Homo sapiens], encoded by ALDOB (P05062); located in cytoplasm
   enzyme: fructose-bisphosphate aldolase [Enterococcus faecalis], encoded by fba
   enzyme: fructose-bisphosphate aldolase [Synechocystis sp. PCC 6803], encoded by fbaA (sll0018), fbaB (slr0943)
3. β-D-fructose 1,6-bisphosphate + H2O => β-D-fructofuranose 6-phosphate + phosphate (EC 3.1.3.11; F16BDEPHOS-RXN)
   enzyme: fructose-1,6-bisphosphatase [Arabidopsis thaliana], encoded by FINS1 (At1g43670); located in cytoplasm, nucleus
   enzyme: fructose-1,6-bisphosphatase [Escherichia coli], encoded by fbp (b4232); cofactors: Mg2+; activated by sulfate, citrate, phosphoenolpyruvate; inhibited by β-D-glucose 6-phosphate, β-D-fructose 2,6-bisphosphate (competitive), phosphoenolpyruvate, AMP (noncompetitive); located in cytosol
   enzyme: fructose-1,6-bisphosphatase [Homo sapiens], encoded by FBP1 (P09467), FBP2 (O00757)
   enzyme: fructose 1,6-bisphosphatase [Synechocystis sp. PCC 6803], encoded by slr2094; inhibited by AMP
   enzyme: fructose-1,6-bisphosphatase [Escherichia coli], encoded by glpX (b3925); cofactors: Mn2+; activated by phosphoenolpyruvate; inhibited by phosphate (competitive), ADP, Li+; located in cytosol
   enzyme: fructose 1,6-bisphosphatase [Arabidopsis thaliana], encoded by HCEF1 (At3g54050); located in chloroplast stroma, chloroplast
   enzyme: fructose-1,6-biphosphate phosphatase [Escherichia coli], encoded by phoA (b0383); located in periplasm (sensu Gram-negative Bacteria)
   enzyme: fructose 1,6-bisphosphatase [Escherichia coli], encoded by ybhA (b0766); cofactors: Mg2+; located in cytosol
   enzyme: fructose-1,6-bisphosphatase [Escherichia coli], encoded by yggF (b2930); cofactors: Mn2+; activated by L-dithiothreitol; inhibited by phosphate, Li+, potassium chloride, ATP; located in cytosol
   enzyme: fructose 1,6-bisphosphatase [Synechocystis sp. PCC 6803], encoded by fbp (slr0952)
4. β-D-fructofuranose 6-phosphate + D-erythrose 4-phosphate <=> D-sedoheptulose 7-phosphate + D-glyceraldehyde 3-phosphate (EC 2.2.1.2; TRANSALDOL-RXN)
   enzyme: transaldolase [Escherichia coli], encoded by talB (b0008); inhibited by L-glyceraldehyde (competitive), aldehydo-D-arabinose 5-phosphate (competitive), tris, phosphate (competitive); located in cytosol
5. D-sedoheptulose 7-phosphate + D-glyceraldehyde 3-phosphate <=> D-ribose 5-phosphate + D-xylulose 5-phosphate (EC 2.2.1.1; 1TRANSKETO-RXN)
   enzyme: sedoheptulose-7-phosphate:D-glyceraldehyde-3-phosphate glycoaldehyde transferase, gene not recorded (protein transketolase)
   enzyme: transketolase [Escherichia coli], encoded by tktB (b2465); located in cytosol
   enzyme: transketolase [Escherichia coli], encoded by tktA (b2935); cofactors: thiamine diphosphate, Mn2+, Mg2+; inhibited by aldehydo-D-arabinose 5-phosphate (competitive), 2'-methoxythiamine pyrophosphate; located in cytosol
   enzyme: sedoheptulose-7-phosphate:D-glyceraldehyde-3-phosphate glycoaldehyde transferase [Synechocystis sp. PCC 6803], encoded by tktA
6. D-ribose 5-phosphate <=> D-ribulose 5-phosphate (EC 5.3.1.6; RIB5PISOM-RXN)
   enzyme: ribose-5-phosphate isomerase A [Escherichia coli], encoded by rpiA (b2914); inhibited by aldehydo-D-arabinose 5-phosphate, AMP; located in cytosol
   enzyme: ribose 5-phosphate isomerase, gene not recorded
   enzyme: ribose-5-phosphate isomerase [Escherichia coli], encoded by rpiB (b4090); inhibited by iodoacetate; located in cytosol
   enzyme: ribose 5-phosphate isomerase [Synechocystis sp. PCC 6803], encoded by rpiA
7. D-ribulose 5-phosphate <=> D-xylulose 5-phosphate (EC 5.1.3.1; RIBULP3EPIM-RXN)
   enzyme: ribulose-phosphate 3-epimerase [Mycoplasma pneumoniae], encoded by rpe (MPN_251)
   enzyme: ribulose phosphate 3-epimerase, gene not recorded
   enzyme: pentose-5-phosphate 3-epimerase, gene not recorded
   enzyme: ribulose-phosphate 3-epimerase [Escherichia coli], encoded by rpe (b3386); cofactors: Fe2+; located in cytosol
   enzyme: pentose-5-phosphate 3-epimerase [Synechocystis sp. PCC 6803], encoded by rpe
   enzyme: pentose-5-phosphate 3-epimerase [Escherichia coli], encoded by rpe
8. β-D-fructofuranose 6-phosphate + D-glyceraldehyde 3-phosphate <=> D-erythrose 4-phosphate + D-xylulose 5-phosphate (EC 2.2.1.1; 2TRANSKETO-RXN)
   enzyme: D-fructose 6-phosphate:D-glyceraldehyde-3-phosphate glycolaldehydetransferase, gene not recorded (protein transketolase)
   enzyme: transketolase [Escherichia coli], encoded by tktA (b2935); cofactors: thiamine diphosphate, Mn2+; inhibited by superoxide (irreversible); located in cytosol
   enzyme: transketolase [Mycoplasma pneumoniae], encoded by tktA (MPN_082); cofactors: thiamine diphosphate
   enzyme: transketolase [Escherichia coli], encoded by tktB (b2465); located in cytosol
   enzyme: D-fructose 6-phosphate:D-glyceraldehyde-3-phosphate glycolaldehydetransferase [Synechocystis sp. PCC 6803], encoded by tktA
   follows step 3
9. formaldehyde + D-xylulose 5-phosphate => dihydroxyacetone + D-glyceraldehyde 3-phosphate (EC 2.2.1.3; FORMALDEHYDE-TRANSKETOLASE-RXN)
   enzyme: dihydroxyacetone synthase [Candida boidinii], encoded by DAS1 (O93884); cofactors: thiamine diphosphate, Mg2+
   follows step 7, 5
10. glycerone phosphate <=> D-glyceraldehyde 3-phosphate (EC 5.3.1.1; TRIOSEPISOMERIZATION-RXN)
   enzyme: triosephosphate isomerase [Lactococcus lactis], encoded by tpiA (LL1134)
   enzyme: D-glyceraldehyde-3-phosphate aldose-ketose-isomerase [Methanocaldococcus jannaschii], encoded by tpiA (MJ1528)
   enzyme: triosephosphate isomerase [Lactobacillus delbrueckii], encoded by tpiA (O32757)
   enzyme: triose phosphate isomerase, gene not recorded (protein cytosolic triose phosphate isomerase); inhibited by β-D-fructose 1,6-bisphosphate, 2-phosphoglycolate, succinate, ATP, citrate, 2-phospho-D-glycerate (competitive), 2,3-diphospho-D-glycerate (competitive), β-D-glucose 6-phosphate, β-D-fructofuranose 6-phosphate, 3-phospho-D-glycerate (competitive), α-D-glucopyranose 1-phosphate, phosphoenolpyruvate (competitive), chloroacetol-phosphate (irreversible)
   enzyme: triosephosphate isomerase [Methanothermobacter thermautotrophicus], encoded by tpiA (MTH_1041)
   enzyme: triosephosphate isomerase [Thermotoga maritima], encoded by pgk (TM_0689); located in cytosol
   enzyme: triosephosphate isomerase [Synechocystis sp. PCC 6803], encoded by tpiA (Q95554)
   enzyme: triosephosphate isomerase [Homo sapiens], encoded by TPI1 (P60174)
   enzyme: triose phosphate isomerase [Pyrococcus woesei], encoded by tpiA (P62003)
   enzyme: triosephosphate isomerase [Mycoplasma pneumoniae], encoded by tpiA (MPN_629)
   enzyme: triosephosphate isomerase, gene not recorded (protein cytosolic triosephosphate isomerase); inhibited by iodoacetate, arsenate (competitive), 2-phosphoglycolate (competitive), copper sulfate, p-hydroxymercuribenzoate
   enzyme: triose-phosphate isomerase [Arabidopsis thaliana], encoded by CTIMC (At3g55440); inhibited by glutathione disulfide
   enzyme: triosephosphate isomerase, gene not recorded (protein plastidic triosephosphate isomerase); inhibited by p-hydroxymercuribenzoate, copper sulfate, iodoacetate, arsenate (competitive), 2-phospho-D-glycerate (competitive)
   enzyme: triose-phosphate isomerase [Escherichia coli], encoded by tpiA (b3919); inhibited by 2-phosphoglycolate (competitive); located in cytosol
   follows step 1
11. D-glyceraldehyde 3-phosphate + phosphate + NAD+ <=> H+ + 3-phospho-D-glyceroyl phosphate + NADH (EC 1.2.1.12; GAPOXNPHOSPHN-RXN)
   enzyme: glyceraldehyde-3-phosphate dehydrogenase [Thermotoga maritima], encoded by gap (TM_0688); inhibited by L-glyceraldehyde 3-phosphate (allosteric), arsenate (allosteric), D-glyceraldehyde 3-phosphate (allosteric); located in cytosol
   enzyme: NAD-dependent glyceraldehyde-3-phosphate dehydrogenase [Pinus sylvestris], encoded by GapCp1 (O65876); located in chloroplast
   enzyme: glyceraldehyde-3-phosphate dehydrogenase [Mycoplasma pneumoniae], encoded by gapA (MPN_430); located in cytosol
   enzyme: glyceraldehyde 3-phosphate dehydrogenase [Arabidopsis thaliana], encoded by GapA-1 (At3g26650)
   enzyme: NAD+-dependent glyceraldehyde-3-phosphate dehydrogenase [Streptococcus mutans], encoded by gapC (Q8DVV3); inhibited by NADH (competitive), β-D-fructose 1,6-bisphosphate (competitive), cyclic-AMP (competitive), AMP (competitive), ADP (competitive), ATP (competitive), phosphoenolpyruvate (noncompetitive)
   enzyme: glyceraldehyde 3-phosphate dehydrogenase [Solanum tuberosum], encoded by GAPC (Q8LK04)
   enzyme: glyceraldehyde-3-phosphate dehydrogenase, gene not recorded (protein GAP)
   enzyme: glyceraldehyde-3-phosphate dehydrogenase [Lactobacillus delbrueckii], encoded by gap (O32755)
   enzyme: glyceraldehyde-3-phosphate dehydrogenase [Escherichia coli], encoded by gapA (b1779); activated by arsenate; inhibited by iodoacetate; located in cytosol
   enzyme: glyceraldehyde 3-phosphate dehydrogenase, gene not recorded (protein glyceraldehyde 3-phosphate dehydrogenase subunit); inhibited by Cu2+, Hg2+, p-chloromercuribenzoate, iodoacetamide
   enzyme: glyceraldehyde-3-phosphate dehydrogenase [Ogataea angusta], encoded by GPD (HPODL_04957)
   enzyme: glyceraldehyde-3-phosphate dehydrogenase [Homo sapiens], encoded by GAPDHS (HSD-35)
   enzyme: NAD-dependent glyceraldehyde-3-phosphate dehydrogenase, gene not recorded; inhibited by NADH (competitive), 2,3-diphospho-D-glycerate (competitive)
   enzyme: glyceraldehyde-3-phosphate dehydrogenase [Homo sapiens], encoded by GAPDH (CDABP0047); located in cytoplasm
   enzyme: glyceraldehyde-3-phosphate dehydrogenase [Bacillus coagulans], encoded by gap
12. 3-phospho-D-glyceroyl phosphate + ADP <=> 3-phospho-D-glycerate + ATP (EC 2.7.2.3; PHOSGLYPHOS-RXN)
   enzyme: phosphoglycerate kinase [Homo sapiens], encoded by PGK2 (P07205); located in cytosol
   enzyme: phosphoglycerate kinase [Escherichia coli], encoded by pgk (b2926); cofactors: Mg2+; located in cytosol
   enzyme: phosphoglycerate kinase [Candida boidinii], encoded by PGK (Q5KTR2)
   enzyme: phosphoglycerate kinase [Thermotoga maritima], encoded by pgk (TM_0689); located in cytosol
   enzyme: 3-phosphoglycerate kinase, gene not recorded (protein cytosolic 3-phosphoglycerate kinase); inhibited by ATP
   enzyme: phosphoglycerate kinase [Mycoplasma pneumoniae], encoded by pgk (MPN_429); located in cytosol
   enzyme: phosphoglycerate kinase [Homo sapiens], encoded by PGK1 (MIG10)
   enzyme: 3-phosphoglycerate kinase [Spinacia oleracea], encoded by PGK1 (P29409); inhibited by ATP; located in chloroplast
   enzyme: phosphoglycerate kinase [Lactobacillus delbrueckii], encoded by pgk (O32756)
   enzyme: phosphoglycerate kinase [Synechocystis sp. PCC 6803], encoded by pgk; located in cytosol

Genes (49): DAK, DAK2, Dak, dhaK, dak2, DAK1, MJ1585, ALDOC, FBA2, ALDOA, fbaA, aroA', FBA1, fbaB, fba, ALDOB, FINS1, fbp, FBP1, slr2094, FBP2, glpX, HCEF1, phoA, ybhA, yggF, talB, tktB, tktA, rpiA, rpiB, rpe, DAS1, tpiA, pgk, TPI1, CTIMC, gap, GapCp1, gapA, GapA-1, gapC, GAPC, GPD, GAPDHS, GAPDH, PGK2, PGK, PGK1
